Possible neuroprotective mechanism of DHA, EPA and AST in idiopathic Parkinson’s disease
A Potential Role of Natural Bioactive Compounds Found in Food in the Prevention of Idiopathic Parkinson’s Disease. Sandro Huenchuguala, et al. Nutrients. 2025 Nov;17(21). PMC12609817, F2

Possible neuroprotective mechanism of DHA, EPA and AST in idiopathic Parkinson’s disease. DHA, EPA, and AST activate the KEAP1/Nrf2 signaling pathway, increasing the expression of DT-diaphorase and glutathione transferase M2-2, which prevent the neurotoxic effects of aminochrome

Possible Homo sapiens genes, matched automatically to the figure's text: KEAP1, GSTM2, SNCA
